CR2
Organism: Homo sapiens

Complexes listed under this subunit:
CR2-CD19 complex: CD19, CR2 [CORUM; PMID 1702139]